2,6-dinitrotoluene
Homo sapiens, Comparative Toxicogenomics Database, MeSH C023514

2,6-dinitrotoluene results in increased expression of protein:
- DDIT3, FOS, GADD45A (PMID 16705839)
